yflD->yflA operon
Bacillus subtilis 168, SubtiWiki

Genes in order:
1. yflD (BSU_07720): unknown
2. yflB (BSU_07735): unknown
3. yflA (BSU_07750): unknown

Repressed by: abrB
Sigma factor: sigB
